Organism: Homo sapiens (Human)

Member: Long-chain specific acyl-CoA dehydrogenase, mitochondrial, gene ACADL, UniProt P28330, EC 1.3.8.8, 1.3.8.7
  a long-chain 2,3-saturated fatty acyl-CoA + oxidized [electron-transfer flavoprotein] + H(+) => a long-chain (2E)-enoyl-CoA + reduced [electron-transfer flavoprotein] [RHEA:17721] PMID:17564966, PMID:21237683, PMID:32389575, PMID:8155643, PMID:8823175
  a medium-chain 2,3-saturated fatty acyl-CoA + oxidized [electron-transfer flavoprotein] + H(+) => a medium-chain (2E)-enoyl-CoA + reduced [electron-transfer flavoprotein] [RHEA:14477] PMID:21237683, PMID:8155643, PMID:8823175
  docosanoyl-CoA + oxidized [electron-transfer flavoprotein] + H(+) => (2E)-docosenoyl-CoA + reduced [electron-transfer flavoprotein] [RHEA:47228] PMID:21237683
  eicosanoyl-CoA + oxidized [electron-transfer flavoprotein] + H(+) => (2E)-eicosenoyl-CoA + reduced [electron-transfer flavoprotein] [RHEA:47236] PMID:21237683
  octadecanoyl-CoA + oxidized [electron-transfer flavoprotein] + H(+) => (2E)-octadecenoyl-CoA + reduced [electron-transfer flavoprotein] [RHEA:47240] PMID:17564966, PMID:21237683, PMID:32389575, PMID:8823175
  oxidized [electron-transfer flavoprotein] + hexadecanoyl-CoA + H(+) => (2E)-hexadecenoyl-CoA + reduced [electron-transfer flavoprotein] [RHEA:43448] PMID:21237683, PMID:32389575, PMID:8155643, PMID:8823175
  tetradecanoyl-CoA + oxidized [electron-transfer flavoprotein] + H(+) => (2E)-tetradecenoyl-CoA + reduced [electron-transfer flavoprotein] [RHEA:47316] PMID:21237683, PMID:32389575, PMID:8823175
  dodecanoyl-CoA + oxidized [electron-transfer flavoprotein] + H(+) => (2E)-dodecenoyl-CoA + reduced [electron-transfer flavoprotein] [RHEA:47296] PMID:21237683, PMID:32389575, PMID:8823175
  decanoyl-CoA + oxidized [electron-transfer flavoprotein] + H(+) => (2E)-decenoyl-CoA + reduced [electron-transfer flavoprotein] [RHEA:48176] PMID:21237683, PMID:8155643, PMID:8823175
  octanoyl-CoA + oxidized [electron-transfer flavoprotein] + H(+) => (2E)-octenoyl-CoA + reduced [electron-transfer flavoprotein] [RHEA:48180] PMID:21237683, PMID:8155643, PMID:8823175
  hexanoyl-CoA + oxidized [electron-transfer flavoprotein] + H(+) => (2E)-hexenoyl-CoA + reduced [electron-transfer flavoprotein] [RHEA:43464] PMID:21237683, PMID:8823175
  (5E)-tetradecenoyl-CoA + oxidized [electron-transfer flavoprotein] + H(+) => (2E,5E)-tetradecadienoyl-CoA + reduced [electron-transfer flavoprotein] [RHEA:49828]
  (11Z)-octadecenoyl-CoA + oxidized [electron-transfer flavoprotein] + H(+) => (2E,11Z)-octadecadienoyl-CoA + reduced [electron-transfer flavoprotein] [RHEA:83023] PMID:17564966
  (9Z)-hexadecenoyl-CoA + oxidized [electron-transfer flavoprotein] + H(+) => (2E,9Z)-hexadecadienoyl-CoA + reduced [electron-transfer flavoprotein] [RHEA:47304] PMID:17564966
  (7Z)-tetradecenoyl-CoA + oxidized [electron-transfer flavoprotein] + H(+) => (2E,7Z)-tetradecadienoyl-CoA + reduced [electron-transfer flavoprotein] [RHEA:82939] PMID:17564966
  (5Z)-dodecenoyl-CoA + oxidized [electron-transfer flavoprotein] + H(+) => (2E,5Z)-dodecadienoyl-CoA + reduced [electron-transfer flavoprotein] [RHEA:82951] PMID:17564966
  (13Z)-docosenoyl-CoA + oxidized [electron-transfer flavoprotein] + H(+) => (2E,13Z)-docosadienoyl-CoA + reduced [electron-transfer flavoprotein] [RHEA:83051] PMID:17564966
  (11Z)-eicosenoyl-CoA + oxidized [electron-transfer flavoprotein] + H(+) => (2E,11Z)-eicosadienoyl-CoA + reduced [electron-transfer flavoprotein] [RHEA:83055] PMID:17564966
  oxidized [electron-transfer flavoprotein] + (9Z)-octadecenoyl-CoA + H(+) => (2E,9Z)-octadecadienoyl-CoA + reduced [electron-transfer flavoprotein] [RHEA:47300] PMID:17564966
  (7Z)-hexadecenoyl-CoA + oxidized [electron-transfer flavoprotein] + H(+) => (2E,7Z)-hexadecadienoyl-CoA + reduced [electron-transfer flavoprotein] [RHEA:47432] PMID:17564966
  (5Z)-tetradecenoyl-CoA + oxidized [electron-transfer flavoprotein] + H(+) => (2E,5Z)-tetradecadienoyl-CoA + reduced [electron-transfer flavoprotein] [RHEA:47448]
  (6Z)-hexadecenoyl-CoA + oxidized [electron-transfer flavoprotein] + H(+) => (2E,6Z)-hexadecadienoyl-CoA + reduced [electron-transfer flavoprotein] [RHEA:83155] PMID:17564966
  (4Z)-tetradecenoyl-CoA + oxidized [electron-transfer flavoprotein] + H(+) => (2E,4Z)-tetradecadienoyl-CoA + reduced [electron-transfer flavoprotein] [RHEA:83159] PMID:17564966
  (6Z)-octadecenoyl-CoA + oxidized [electron-transfer flavoprotein] + H(+) => (2E,6Z)-octadecadienoyl-CoA + reduced [electron-transfer flavoprotein] [RHEA:83207] PMID:17564966
  (4Z)-hexadecenoyl-CoA + oxidized [electron-transfer flavoprotein] + H(+) => (2E,4Z)-hexadecadienoyl-CoA + reduced [electron-transfer flavoprotein] [RHEA:83223] PMID:17564966
  (11Z)-docosenoyl-CoA(4-) + oxidized [electron-transfer flavoprotein] + H(+) => (2E,11Z)-docosadienoyl-CoA + reduced [electron-transfer flavoprotein] [RHEA:83291] PMID:17564966
  (9Z)-eicosenoyl-CoA + oxidized [electron-transfer flavoprotein] + H(+) => (2E,9Z)-eicosadienoyl-CoA + reduced [electron-transfer flavoprotein] [RHEA:83335] PMID:17564966
  (7Z)-octadecenoyl-CoA + oxidized [electron-transfer flavoprotein] + H(+) => (2E,7Z)-octadecadienoyl-CoA + reduced [electron-transfer flavoprotein] [RHEA:83371] PMID:17564966
  (5Z)-hexadecenoyl-CoA + oxidized [electron-transfer flavoprotein] + H(+) => (2E,5Z)-hexadecadienoyl-CoA + reduced [electron-transfer flavoprotein] [RHEA:83387] PMID:17564966
  (9Z,12Z)-octadecadienoyl-CoA + oxidized [electron-transfer flavoprotein] + H(+) => (2E,9Z,12Z)-octadecatrienoyl-CoA + reduced [electron-transfer flavoprotein] [RHEA:48188] PMID:17564966
  (7Z,10Z)-hexadecadienoyl-CoA + oxidized [electron-transfer flavoprotein] + H(+) => (2E,7Z,10Z)-hexadecatrienoyl-CoA + reduced [electron-transfer flavoprotein] [RHEA:84463] PMID:17564966
  (5Z,8Z)-tetradecadienoyl-CoA + oxidized [electron-transfer flavoprotein] + H(+) => (2E,5Z,8Z)-tetradecatrienoyl-CoA + reduced [electron-transfer flavoprotein] [RHEA:84467] PMID:17564966
  (6Z)-dodecenoyl-CoA + oxidized [electron-transfer flavoprotein] + H(+) => (2E,6Z)-dodecadienoyl-CoA + reduced [electron-transfer flavoprotein] [RHEA:84471] PMID:17564966
  (4Z)-decenoyl-CoA(4-) + oxidized [electron-transfer flavoprotein] + H(+) => (2E,4Z)-decadienoyl-CoA + reduced [electron-transfer flavoprotein] [RHEA:84475] PMID:17564966
  (9Z,12Z,15Z)-octadecatrienoyl-CoA + oxidized [electron-transfer flavoprotein] + H(+) => (2E,9Z,12Z,15Z)-octadecatetraenoyl-CoA + reduced [electron-transfer flavoprotein] [RHEA:84595] PMID:17564966
  (7Z,10Z,13Z)-hexadecatrienoyl-CoA + oxidized [electron-transfer flavoprotein] + H(+) => (2E,7Z,10Z,13Z)-hexadecatetraenoyl-CoA + reduced [electron-transfer flavoprotein] [RHEA:84599] PMID:17564966
  (5Z,8Z,11Z)-tetradecatrienoyl-CoA + oxidized [electron-transfer flavoprotein] + H(+) => (2E,5Z,8Z,11Z)-tetradecatetraenoyl-CoA + reduced [electron-transfer flavoprotein] [RHEA:84603] PMID:17564966
  (6Z,9Z)-dodecadienoyl-CoA + oxidized [electron-transfer flavoprotein] + H(+) => (2E,6Z,9Z)-dodecatrienoyl-CoA + reduced [electron-transfer flavoprotein] [RHEA:84607] PMID:17564966
  (4Z,7Z)-decadienoyl-CoA + oxidized [electron-transfer flavoprotein] + H(+) => (2E,4Z,7Z)-decatrienoyl-CoA + reduced [electron-transfer flavoprotein] [RHEA:84611] PMID:17564966
  (6Z,9Z,12Z)-octadecatrienoyl-CoA + oxidized [electron-transfer flavoprotein] + H(+) => (2E,6Z,9Z,12Z)-octadecatetraenoyl-CoA + reduced [electron-transfer flavoprotein] [RHEA:84619] PMID:17564966
  (4Z,7Z,10Z)-hexadecatrienoyl-CoA + oxidized [electron-transfer flavoprotein] + H(+) => (2E,4Z,7Z,10Z)-hexadecatetraenoyl-CoA + reduced [electron-transfer flavoprotein] [RHEA:84623] PMID:17564966
  (6Z,9Z,12Z,15Z)-octadecatetraenoyl-CoA + oxidized [electron-transfer flavoprotein] + H(+) => (2E,6Z,9Z,12Z,15Z)-octadecapentaenoyl-CoA + reduced [electron-transfer flavoprotein] [RHEA:85107] PMID:17564966
  (4Z,7Z,10Z,13Z)-hexadecatetraenoyl-CoA + oxidized [electron-transfer flavoprotein] + H(+) => (2E,4Z,7Z,10Z,13Z)-hexadecapentaenoyl-CoA + reduced [electron-transfer flavoprotein] [RHEA:85123] PMID:17564966
  Cofactors: FAD
  Location: Mitochondrion matrix
  Function: Catalyzes the first of the four reactions of the mitochondrial fatty acid beta-oxidation (FAO) pathway, which consists in the proR-proR stereospecific alpha, beta-dehydrogenation of fatty acyl-CoA thioesters using the electron transfer flavoprotein (ETF) as their physiologic electron acceptor, resulting in the formation of trans-2-enoyl-CoA ((2E)-enoyl-CoA) (PubMed:17564966, PubMed:21237683, PubMed:24591516, PubMed:32389575). The mitochondrial FAO pathway is the major energy-producing process in tissues and is performed through cycles of four consecutive reactions (PubMed:17564966, PubMed:26474213). Each FAO cycle shortens the fatty acyl-CoA by two carbons, yielding one acetyl-CoA (for the citric acid cycle), one FADH(2), and one NADH (which donate electrons to the respiratory chain for ATP production) (PubMed:17564966, PubMed:26474213). Among the different mitochondrial acyl-CoA dehydrogenases, long-chain specific acyl-CoA dehydrogenase activity overlaps with that of ACADV and ACAD9, acting on saturated and unsaturated acyl-CoAs with 6 to 24 carbons with a preference for 8 to 18 carbons long primary chains (PubMed:17564966, PubMed:21237683, PubMed:32389575, PubMed:8823175). Can use (4Z,7Z,10Z,13Z,16Z,19Z)-docosahexaenoate as substrate in vitro (which is not primarily used for energy but mainly beta-oxidized in the peroxisomes) (PubMed:17564966, PubMed:26474213). In addition, based on its established catalytic mechanism, and combined genetic interaction or mutant phenotype evidence, it is predicted to act also on substrates that have not been tested experimentally but are metabolized by mitochondrial FAO, including long-chain unsaturated fatty acids such as linoleate (9Z,12Z-octadecadienoate), linolenate (9Z,12Z,15Z-octadecatrienoate), and others (PubMed:26474213). Plays a primary role in FAO in tissues where it is the main long-chain ACAD expressed, such as the lung, specifically in type 2 alveolar cells (responsible for surfactant production) (PubMed:17564966, PubMed:24591516). Probably responsible for beta-oxidation of bulky substrates including branched chain fatty acyl-CoAs and sterol derivatives thanks to its enlarged substrate-binding cavity (PubMed:38839792).
  Evidence for the pathway: by similarity
Member: Medium-chain specific acyl-CoA dehydrogenase, mitochondrial, gene ACADM, UniProt P11310, EC 1.3.8.7
  a medium-chain 2,3-saturated fatty acyl-CoA + oxidized [electron-transfer flavoprotein] + H(+) => a medium-chain (2E)-enoyl-CoA + reduced [electron-transfer flavoprotein] [RHEA:14477] PMID:1970566, PMID:21237683, PMID:8823175
  pentanoyl-CoA + oxidized [electron-transfer flavoprotein] + H(+) => (2E)-pentenoyl-CoA + reduced [electron-transfer flavoprotein] [RHEA:43456]
  hexanoyl-CoA + oxidized [electron-transfer flavoprotein] + H(+) => (2E)-hexenoyl-CoA + reduced [electron-transfer flavoprotein] [RHEA:43464] PMID:21237683, PMID:8823175
  octanoyl-CoA + oxidized [electron-transfer flavoprotein] + H(+) => (2E)-octenoyl-CoA + reduced [electron-transfer flavoprotein] [RHEA:48180] PMID:1970566, PMID:21237683, PMID:8823175
  decanoyl-CoA + oxidized [electron-transfer flavoprotein] + H(+) => (2E)-decenoyl-CoA + reduced [electron-transfer flavoprotein] [RHEA:48176] PMID:21237683, PMID:8823175
  dodecanoyl-CoA + oxidized [electron-transfer flavoprotein] + H(+) => (2E)-dodecenoyl-CoA + reduced [electron-transfer flavoprotein] [RHEA:47296] PMID:21237683, PMID:8823175
  tetradecanoyl-CoA + oxidized [electron-transfer flavoprotein] + H(+) => (2E)-tetradecenoyl-CoA + reduced [electron-transfer flavoprotein] [RHEA:47316] PMID:21237683, PMID:8823175
  oxidized [electron-transfer flavoprotein] + hexadecanoyl-CoA + H(+) => (2E)-hexadecenoyl-CoA + reduced [electron-transfer flavoprotein] [RHEA:43448] PMID:21237683, PMID:8823175
  Cofactors: FAD
  Location: Mitochondrion matrix
  Evidence for the pathway: experimental (PMID:2251268)
Member: Short-chain specific acyl-CoA dehydrogenase, mitochondrial, gene ACADS, UniProt P16219, EC 1.3.8.1
  a short-chain 2,3-saturated fatty acyl-CoA + oxidized [electron-transfer flavoprotein] + H(+) => a short-chain (2E)-enoyl-CoA + reduced [electron-transfer flavoprotein] [RHEA:47196] PMID:21237683, PMID:11134486
  butanoyl-CoA + oxidized [electron-transfer flavoprotein] + H(+) => (2E)-butenoyl-CoA + reduced [electron-transfer flavoprotein] [RHEA:24004] PMID:21237683, PMID:11134486
  pentanoyl-CoA + oxidized [electron-transfer flavoprotein] + H(+) => (2E)-pentenoyl-CoA + reduced [electron-transfer flavoprotein] [RHEA:43456] PMID:11134486
  hexanoyl-CoA + oxidized [electron-transfer flavoprotein] + H(+) => (2E)-hexenoyl-CoA + reduced [electron-transfer flavoprotein] [RHEA:43464] PMID:21237683, PMID:11134486
  Cofactors: FAD
  Location: Mitochondrion matrix
  Function: Short-chain specific acyl-CoA dehydrogenase is one of the acyl-CoA dehydrogenases that catalyze the first step of mitochondrial fatty acid beta-oxidation, an aerobic process breaking down fatty acids into acetyl-CoA and allowing the production of energy from fats (By similarity). The first step of fatty acid beta-oxidation consists in the removal of one hydrogen from C-2 and C-3 of the straight-chain fatty acyl-CoA thioester, resulting in the formation of trans-2-enoyl-CoA (By similarity). Among the different mitochondrial acyl-CoA dehydrogenases, short-chain specific acyl-CoA dehydrogenase acts specifically on acyl-CoAs with saturated 4 to 6 carbons long primary chains (PubMed:11134486, PubMed:21237683).
  Evidence for the pathway: curator inference (PMID:11134486)
Member: Short/branched chain specific acyl-CoA dehydrogenase, mitochondrial, gene ACADSB, UniProt P45954, EC 1.3.8.1, 1.3.8.5
  a short-chain 2,3-saturated fatty acyl-CoA + oxidized [electron-transfer flavoprotein] + H(+) => a short-chain (2E)-enoyl-CoA + reduced [electron-transfer flavoprotein] [RHEA:47196] PMID:12855692, PMID:21237683, PMID:7698750
  2-methylbutanoyl-CoA + oxidized [electron-transfer flavoprotein] + H(+) => (2E)-2-methylbut-2-enoyl-CoA + reduced [electron-transfer flavoprotein] [RHEA:43780] PMID:10832746, PMID:21430231
  (2S)-2-methylbutanoyl-CoA + oxidized [electron-transfer flavoprotein] + H(+) => (2E)-2-methylbut-2-enoyl-CoA + reduced [electron-transfer flavoprotein] [RHEA:48256] PMID:11013134, PMID:12855692, PMID:7698750
  (2R)-2-methylbutanoyl-CoA + oxidized [electron-transfer flavoprotein] + H(+) => ethylacryloyl-CoA + reduced [electron-transfer flavoprotein] [RHEA:65296]
  2-methylpropanoyl-CoA + oxidized [electron-transfer flavoprotein] + H(+) => 2-methylpropenoyl-CoA + reduced [electron-transfer flavoprotein] [RHEA:44180] PMID:7698750
  2-methylhexanoyl-CoA + oxidized [electron-transfer flavoprotein] + H(+) => 2-methylhexenoyl-CoA + reduced [electron-transfer flavoprotein] [RHEA:48272] PMID:7698750
  valproyl-CoA + oxidized [electron-transfer flavoprotein] + H(+) => (2E)-2-propylpent-2-enoyl-CoA + reduced [electron-transfer flavoprotein] [RHEA:65344] PMID:8660691
  butanoyl-CoA + oxidized [electron-transfer flavoprotein] + H(+) => (2E)-butenoyl-CoA + reduced [electron-transfer flavoprotein] [RHEA:24004] PMID:21237683, PMID:7698750
  hexanoyl-CoA + oxidized [electron-transfer flavoprotein] + H(+) => (2E)-hexenoyl-CoA + reduced [electron-transfer flavoprotein] [RHEA:43464] PMID:12855692, PMID:21237683, PMID:7698750
  Cofactors: FAD
  Regulation: Competitively inhibited by valproyl-CoA.
  Location: Mitochondrion matrix
  Function: Short and branched chain specific acyl-CoA dehydrogenase that catalyzes the proR-proR stereospecific alpha,beta-dehydrogenation of fatty acyl-CoA thioesters using the electron transfer flavoprotein (ETF) as their physiologic electron acceptor, resulting in the formation of trans-2-enoyl-CoA ((2E)-enoyl-CoA) (PubMed:10832746, PubMed:11013134, PubMed:21430231, PubMed:7698750). Among the different mitochondrial acyl-CoA dehydrogenases, acts specifically on short and branched chain acyl-CoA derivatives such as (S)-2-methylbutyryl-CoA as well as short straight chain acyl-CoAs such as butyryl-CoA (butanoyl-CoA) (PubMed:10832746, PubMed:11013134, PubMed:21430231, PubMed:7698750). Plays an important role in the metabolism of L-isoleucine by catalyzing the dehydrogenation of 2-methylbutyryl-CoA, one of the steps of the L-isoleucine catabolic pathway (PubMed:10832746, PubMed:11013134). Can also act on valproyl-CoA, a metabolite of valproic acid, an antiepileptic drug (PubMed:8660691).
  Evidence for the pathway: experimental (PMID:11013134)
Member: Very long-chain acyl-CoA dehydrogenase, mitochondrial, gene ACADVL, UniProt P49748, EC 1.3.8.9, 1.3.8.8
  a long-chain 2,3-saturated fatty acyl-CoA + oxidized [electron-transfer flavoprotein] + H(+) => a long-chain (2E)-enoyl-CoA + reduced [electron-transfer flavoprotein] [RHEA:17721] PMID:17564966, PMID:21237683, PMID:7668252, PMID:9461620, PMID:9599005, PMID:9839948, PMID:17374501
  a very-long-chain 2,3-saturated fatty acyl-CoA + oxidized [electron-transfer flavoprotein] + H(+) => a very-long-chain (2E)-enoyl-CoA + reduced [electron-transfer flavoprotein] [RHEA:19181] PMID:21237683
  tetracosanoyl-CoA + oxidized [electron-transfer flavoprotein] + H(+) => (2E)-tetracosenoyl-CoA + reduced [electron-transfer flavoprotein] [RHEA:47232] PMID:21237683
  docosanoyl-CoA + oxidized [electron-transfer flavoprotein] + H(+) => (2E)-docosenoyl-CoA + reduced [electron-transfer flavoprotein] [RHEA:47228] PMID:21237683
  eicosanoyl-CoA + oxidized [electron-transfer flavoprotein] + H(+) => (2E)-eicosenoyl-CoA + reduced [electron-transfer flavoprotein] [RHEA:47236] PMID:21237683
  octadecanoyl-CoA + oxidized [electron-transfer flavoprotein] + H(+) => (2E)-octadecenoyl-CoA + reduced [electron-transfer flavoprotein] [RHEA:47240] PMID:17564966, PMID:21237683, PMID:9839948
  oxidized [electron-transfer flavoprotein] + hexadecanoyl-CoA + H(+) => (2E)-hexadecenoyl-CoA + reduced [electron-transfer flavoprotein] [RHEA:43448] PMID:21237683, PMID:7668252, PMID:9461620, PMID:9599005, PMID:9839948
  tetradecanoyl-CoA + oxidized [electron-transfer flavoprotein] + H(+) => (2E)-tetradecenoyl-CoA + reduced [electron-transfer flavoprotein] [RHEA:47316] PMID:21237683, PMID:9839948
  dodecanoyl-CoA + oxidized [electron-transfer flavoprotein] + H(+) => (2E)-dodecenoyl-CoA + reduced [electron-transfer flavoprotein] [RHEA:47296] PMID:21237683, PMID:9839948
  (13Z)-docosenoyl-CoA + oxidized [electron-transfer flavoprotein] + H(+) => (2E,13Z)-docosadienoyl-CoA + reduced [electron-transfer flavoprotein] [RHEA:83051] PMID:17564966
  (11Z)-eicosenoyl-CoA + oxidized [electron-transfer flavoprotein] + H(+) => (2E,11Z)-eicosadienoyl-CoA + reduced [electron-transfer flavoprotein] [RHEA:83055] PMID:17564966
  oxidized [electron-transfer flavoprotein] + (9Z)-octadecenoyl-CoA + H(+) => (2E,9Z)-octadecadienoyl-CoA + reduced [electron-transfer flavoprotein] [RHEA:47300] PMID:17564966
  (7Z)-hexadecenoyl-CoA + oxidized [electron-transfer flavoprotein] + H(+) => (2E,7Z)-hexadecadienoyl-CoA + reduced [electron-transfer flavoprotein] [RHEA:47432] PMID:17564966
  (5Z)-tetradecenoyl-CoA + oxidized [electron-transfer flavoprotein] + H(+) => (2E,5Z)-tetradecadienoyl-CoA + reduced [electron-transfer flavoprotein] [RHEA:47448] PMID:17564966
  (11Z)-octadecenoyl-CoA + oxidized [electron-transfer flavoprotein] + H(+) => (2E,11Z)-octadecadienoyl-CoA + reduced [electron-transfer flavoprotein] [RHEA:83023] PMID:17564966
  (9Z)-hexadecenoyl-CoA + oxidized [electron-transfer flavoprotein] + H(+) => (2E,9Z)-hexadecadienoyl-CoA + reduced [electron-transfer flavoprotein] [RHEA:47304] PMID:17564966
  (7Z)-tetradecenoyl-CoA + oxidized [electron-transfer flavoprotein] + H(+) => (2E,7Z)-tetradecadienoyl-CoA + reduced [electron-transfer flavoprotein] [RHEA:82939] PMID:17564966
  (5Z)-dodecenoyl-CoA + oxidized [electron-transfer flavoprotein] + H(+) => (2E,5Z)-dodecadienoyl-CoA + reduced [electron-transfer flavoprotein] [RHEA:82951] PMID:17564966
  (6Z)-hexadecenoyl-CoA + oxidized [electron-transfer flavoprotein] + H(+) => (2E,6Z)-hexadecadienoyl-CoA + reduced [electron-transfer flavoprotein] [RHEA:83155] PMID:17564966
  (4Z)-tetradecenoyl-CoA + oxidized [electron-transfer flavoprotein] + H(+) => (2E,4Z)-tetradecadienoyl-CoA + reduced [electron-transfer flavoprotein] [RHEA:83159] PMID:17564966
  (6Z)-octadecenoyl-CoA + oxidized [electron-transfer flavoprotein] + H(+) => (2E,6Z)-octadecadienoyl-CoA + reduced [electron-transfer flavoprotein] [RHEA:83207] PMID:17564966
  (4Z)-hexadecenoyl-CoA + oxidized [electron-transfer flavoprotein] + H(+) => (2E,4Z)-hexadecadienoyl-CoA + reduced [electron-transfer flavoprotein] [RHEA:83223] PMID:17564966
  (11Z)-docosenoyl-CoA(4-) + oxidized [electron-transfer flavoprotein] + H(+) => (2E,11Z)-docosadienoyl-CoA + reduced [electron-transfer flavoprotein] [RHEA:83291] PMID:17564966
  (9Z)-eicosenoyl-CoA + oxidized [electron-transfer flavoprotein] + H(+) => (2E,9Z)-eicosadienoyl-CoA + reduced [electron-transfer flavoprotein] [RHEA:83335] PMID:17564966
  (7Z)-octadecenoyl-CoA + oxidized [electron-transfer flavoprotein] + H(+) => (2E,7Z)-octadecadienoyl-CoA + reduced [electron-transfer flavoprotein] [RHEA:83371] PMID:17564966
  (5Z)-hexadecenoyl-CoA + oxidized [electron-transfer flavoprotein] + H(+) => (2E,5Z)-hexadecadienoyl-CoA + reduced [electron-transfer flavoprotein] [RHEA:83387] PMID:17564966
  (9Z,12Z)-octadecadienoyl-CoA + oxidized [electron-transfer flavoprotein] + H(+) => (2E,9Z,12Z)-octadecatrienoyl-CoA + reduced [electron-transfer flavoprotein] [RHEA:48188] PMID:17564966
  (7Z,10Z)-hexadecadienoyl-CoA + oxidized [electron-transfer flavoprotein] + H(+) => (2E,7Z,10Z)-hexadecatrienoyl-CoA + reduced [electron-transfer flavoprotein] [RHEA:84463] PMID:17564966
  (5Z,8Z)-tetradecadienoyl-CoA + oxidized [electron-transfer flavoprotein] + H(+) => (2E,5Z,8Z)-tetradecatrienoyl-CoA + reduced [electron-transfer flavoprotein] [RHEA:84467] PMID:17564966
  (6Z)-dodecenoyl-CoA + oxidized [electron-transfer flavoprotein] + H(+) => (2E,6Z)-dodecadienoyl-CoA + reduced [electron-transfer flavoprotein] [RHEA:84471] PMID:17564966
  (4Z)-decenoyl-CoA(4-) + oxidized [electron-transfer flavoprotein] + H(+) => (2E,4Z)-decadienoyl-CoA + reduced [electron-transfer flavoprotein] [RHEA:84475] PMID:17564966
  (9Z,12Z,15Z)-octadecatrienoyl-CoA + oxidized [electron-transfer flavoprotein] + H(+) => (2E,9Z,12Z,15Z)-octadecatetraenoyl-CoA + reduced [electron-transfer flavoprotein] [RHEA:84595] PMID:17564966
  (7Z,10Z,13Z)-hexadecatrienoyl-CoA + oxidized [electron-transfer flavoprotein] + H(+) => (2E,7Z,10Z,13Z)-hexadecatetraenoyl-CoA + reduced [electron-transfer flavoprotein] [RHEA:84599] PMID:17564966
  (5Z,8Z,11Z)-tetradecatrienoyl-CoA + oxidized [electron-transfer flavoprotein] + H(+) => (2E,5Z,8Z,11Z)-tetradecatetraenoyl-CoA + reduced [electron-transfer flavoprotein] [RHEA:84603] PMID:17564966
  (6Z,9Z)-dodecadienoyl-CoA + oxidized [electron-transfer flavoprotein] + H(+) => (2E,6Z,9Z)-dodecatrienoyl-CoA + reduced [electron-transfer flavoprotein] [RHEA:84607] PMID:17564966
  (4Z,7Z)-decadienoyl-CoA + oxidized [electron-transfer flavoprotein] + H(+) => (2E,4Z,7Z)-decatrienoyl-CoA + reduced [electron-transfer flavoprotein] [RHEA:84611] PMID:17564966
  (6Z,9Z,12Z)-octadecatrienoyl-CoA + oxidized [electron-transfer flavoprotein] + H(+) => (2E,6Z,9Z,12Z)-octadecatetraenoyl-CoA + reduced [electron-transfer flavoprotein] [RHEA:84619] PMID:17564966
  (4Z,7Z,10Z)-hexadecatrienoyl-CoA + oxidized [electron-transfer flavoprotein] + H(+) => (2E,4Z,7Z,10Z)-hexadecatetraenoyl-CoA + reduced [electron-transfer flavoprotein] [RHEA:84623] PMID:17564966
  (6Z,9Z,12Z,15Z)-octadecatetraenoyl-CoA + oxidized [electron-transfer flavoprotein] + H(+) => (2E,6Z,9Z,12Z,15Z)-octadecapentaenoyl-CoA + reduced [electron-transfer flavoprotein] [RHEA:85107] PMID:17564966
  (4Z,7Z,10Z,13Z)-hexadecatetraenoyl-CoA + oxidized [electron-transfer flavoprotein] + H(+) => (2E,4Z,7Z,10Z,13Z)-hexadecapentaenoyl-CoA + reduced [electron-transfer flavoprotein] [RHEA:85123] PMID:17564966
  a long-chain 2,3-saturated fatty acyl-CoA + oxidized [electron-transfer flavoprotein] + H(+) => a long-chain (2E)-enoyl-CoA + reduced [electron-transfer flavoprotein] [RHEA:17721] PMID:17374501
  eicosanoyl-CoA + oxidized [electron-transfer flavoprotein] + H(+) => (2E)-eicosenoyl-CoA + reduced [electron-transfer flavoprotein] [RHEA:47236] PMID:17374501
  octadecanoyl-CoA + oxidized [electron-transfer flavoprotein] + H(+) => (2E)-octadecenoyl-CoA + reduced [electron-transfer flavoprotein] [RHEA:47240] PMID:17374501
  oxidized [electron-transfer flavoprotein] + hexadecanoyl-CoA + H(+) => (2E)-hexadecenoyl-CoA + reduced [electron-transfer flavoprotein] [RHEA:43448] PMID:17374501
  tetradecanoyl-CoA + oxidized [electron-transfer flavoprotein] + H(+) => (2E)-tetradecenoyl-CoA + reduced [electron-transfer flavoprotein] [RHEA:47316] PMID:17374501
  oxidized [electron-transfer flavoprotein] + (9Z)-octadecenoyl-CoA + H(+) => (2E,9Z)-octadecadienoyl-CoA + reduced [electron-transfer flavoprotein] [RHEA:47300] PMID:17374501
  (9Z)-hexadecenoyl-CoA + oxidized [electron-transfer flavoprotein] + H(+) => (2E,9Z)-hexadecadienoyl-CoA + reduced [electron-transfer flavoprotein] [RHEA:47304] PMID:17374501
  Cofactors: FAD
  Location: Mitochondrion inner membrane; Peripheral membrane protein. [Isoform 2]: Mitochondrion inner membrane; Peripheral membrane protein
  Function: Catalyzes the first of the four reactions of the mitochondrial fatty acid beta-oxidation (FAO) pathway, which consists in the proR-proR stereospecific alpha, beta-dehydrogenation of fatty acyl-CoA thioesters using the electron transfer flavoprotein (ETF) as their physiologic electron acceptor, resulting in the formation of trans-2-enoyl-CoA ((2E)-enoyl-CoA) (PubMed:17564966, PubMed:18227065, PubMed:26474213, PubMed:7668252, PubMed:9461620, PubMed:9599005, PubMed:9839948). The mitochondrial FAO pathway is the major energy-producing process in tissues and is performed through cycles of four consecutive reactions (PubMed:26474213, PubMed:7668252). Each FAO cycle shortens the fatty acyl-CoA by two carbons, yielding one acetyl-CoA (for the citric acid cycle), one FADH(2), and one NADH (which donate electrons to the respiratory chain for ATP production) (PubMed:26474213, PubMed:7668252). Among the different mitochondrial acyl-CoA dehydrogenases, very long-chain specific acyl-CoA dehydrogenase acts specifically on fatty acyl-CoAs with saturated 12 to 24 carbons long primary chains (PubMed:17564966, PubMed:21237683, PubMed:9839948), but can also catalyze monounsaturated fatty acids such as oleate ((9Z)-octadecenoate), (9Z)-hexadecenoate, and others (PubMed:17564966). Can use (4Z,7Z,10Z,13Z,16Z,19Z)-docosahexaenoate as substrate in vitro (which is not primarily used for energy but mainly beta-oxidized in the peroxisomes) (PubMed:17564966, PubMed:26474213). In addition, based on its established catalytic mechanism, and combined genetic interaction or mutant phenotype evidence, it is predicted to act also on substrates that have not been tested experimentally but are metabolized by mitochondrial FAO, including long-chain unsaturated fatty acids such as linoleate (9Z,12Z-octadecadienoate), linolenate (9Z,12Z,15Z-octadecatrienoate), and others (PubMed:26474213). Among the different mitochondrial acyl-CoA dehydrogenases, its FAO activity overlaps with that of ACAD9 and ACADL, but plays a primary role in tissues where it is the main long-chain ACAD expressed, such as the heart and skeletal muscle (PubMed:17564966).
  Evidence for the pathway: experimental (PMID:7668252, PMID:9599005, PMID:9839948)
Member: (3R)-3-hydroxyacyl-CoA dehydrogenase, gene HSD17B8, UniProt Q92506, EC 1.1.1.n12, 1.1.1.62, 1.1.1.239
  a (3R)-3-hydroxyacyl-CoA + NAD(+) => a 3-oxoacyl-CoA + NADH + H(+) [RHEA:32711] PMID:19571038, PMID:25203508
  17beta-estradiol + NAD(+) <=> estrone + NADH + H(+) [RHEA:24612] PMID:17978863
  testosterone + NAD(+) => androst-4-ene-3,17-dione + NADH + H(+) [RHEA:14929] PMID:17978863
  17beta-hydroxy-5alpha-androstan-3-one + NAD(+) => 5alpha-androstan-3,17-dione + NADH + H(+) [RHEA:41992] PMID:17978863
  Location: Mitochondrion matrix
  Function: Required for the solubility and assembly of the heterotetramer 3-ketoacyl-[acyl carrier protein] (ACP) reductase functional complex (KAR or KAR1) that forms part of the mitochondrial fatty acid synthase (mtFAS). Alpha-subunit of the KAR complex that acts as a scaffold protein required for the stability of carbonyl reductase type-4 (CBR4, beta-subunit of the KAR complex) and for its 3-ketoacyl-ACP reductase activity, thereby participating in mitochondrial fatty acid biosynthesis. Catalyzes the NAD-dependent conversion of (3R)-3-hydroxyacyl-CoA into 3-ketoacyl-CoA (3-oxoacyl-CoA) with no chain length preference; this enzymatic activity is not needed for the KAR function (PubMed:19571038, PubMed:25203508, PubMed:30508570). Prefers (3R)-3-hydroxyacyl-CoA over (3S)-3-hydroxyacyl-CoA and displays enzymatic activity only in the presence of NAD(+) (PubMed:19571038). Cooperates with enoyl-CoA hydratase 1 in mitochondria, together they constitute an alternative route to the auxiliary enzyme pathways for the breakdown of Z-PUFA (cis polyunsaturated fatty acid) enoyl-esters (Probable) (PubMed:30508570). NAD-dependent 17-beta-hydroxysteroid dehydrogenase with highest activity towards estradiol (17beta-estradiol or E2). Has very low activity towards testosterone and dihydrotestosterone (17beta-hydroxy-5alpha-androstan-3-one). Primarily an oxidative enzyme, it can switch to a reductive mode determined in the appropriate physiologic milieu and catalyze the reduction of estrone (E1) to form biologically active 17beta-estradiol (PubMed:17978863).
  Evidence for the pathway: curator inference (PMID:25203508)

Pathway: mitochondrial fatty acid beta-oxidation (lipid metabolism) in Homo sapiens (Human).
